mRNA N6-methyladenine demethylase
KEGG ortholog K10767
Symbol: ALKBH5
EC: 1.14.11.53

## Functional classification
  KEGG Orthology (KO) > Brite Hierarchies > Protein families: genetic information processing > Messenger RNA biogenesis
  Enzymes > 1. Oxidoreductases > 1.14  Acting on paired donors, with incorporation or reduction of molecular oxygen > 1.14.11  With 2-oxoglutarate as one donor, and incorporation of one atom of oxygen into each donor > 1.14.11.53  mRNA N6-methyladenine demethylase
  Messenger RNA biogenesis > Eukaryotic type > mRNA processing factors > 3' end processing > Negative regulators of mRNA 3' end processing

## Genes in model organisms
  Homo sapiens (human): ALKBH5
  Mus musculus (house mouse): Alkbh5
  Arabidopsis thaliana (thale cress): AT1G48980, AT2G17970, AT2G48080, AT4G02940, AT4G36090
  Rattus norvegicus (rat): Alkbh5
  Danio rerio (zebrafish): alkbh5
  Oryza sativa japonica (Japanese rice): 107281123, 4340053

## References
  Thalhammer A et al. Human AlkB homologue 5 is a nuclear 2-oxoglutarate dependent oxygenase and a direct target of hypoxia-inducible factor 1alpha (HIF-1alpha). PLoS One 6:e16210 (2011) doi:10.1371/journal.pone.0016210
